EC 4.2.1.173: ent-8alpha-hydroxylabd-13-en-15-yl diphosphate synthase (BRENDA)

Cui, G.; Duan, L.; Jin, B.; Qian, J.; Xue, Z.; Shen, G.; Snyder, J.H.; Song, J.; Chen, S.; Huang, L.; Peters, R.J.; Qi, X. Functional divergence of diterpene syntheses in the medicinal plant Salvia miltiorrhiza (2015), Plant Physiol., 169, 1607-1618 .
Organisms: Salvia miltiorrhiza
Protein: CPS4 (A0A0U2D9C5) (f. alba)
Substrates and products: geranylgeranyl diphosphate + H2O -> ent-8alpha-hydroxylabd-13-en-15-yl diphosphate
Source tissue: sepal (most highly expressed)
Application: synthesis (CPS4 and kaurene synthase-like2 act together to produce ent-13-epi-manoyl oxide)
Names used: copal-8-ol diphosphate synthase; CPS4